RHEA:28775: dinoflagellate luciferase

Enzyme classification: EC 1.13.12.18, dinoflagellate luciferase
Equation: dinoflagellate luciferin + O2 = oxidized dinoflagellate luciferin + hnu + H2O + H(+)
Left side:
- dinoflagellate luciferin [dinoflagellate luciferin(1−)]: CHEBI:61796; formula C33H39N4O6, charge -1; SMILES C=CC1=C(C)C(=O)NC1Cc1[nH]c(Cc2[nH]c3c(c2C)C(=O)C/C3=C2/[NH2+][C@H](C(=O)[O-])[C@@H](C)[C@@H]2CCC(=O)[O-])c(CC)c1C
- O2 [dioxygen]: CHEBI:15379; formula O2, charge 0; SMILES O=O
Right side:
- oxidized dinoflagellate luciferin [oxidized dinoflagellate luciferin(2−)]: CHEBI:61708; formula C33H36N4O7, charge -2; SMILES C=CC1=C(C)C(=O)NC1Cc1[nH]c(Cc2[nH]c3c(c2C)C(=O)C(=O)/C3=C2/N[C@H](C(=O)[O-])[C@@H](C)[C@@H]2CCC(=O)[O-])c(CC)c1C
- hnu [photon]: CHEBI:30212
- H2O [water]: CHEBI:15377; formula H2O, charge 0; SMILES O
- H(+) [hydron]: CHEBI:15378; formula H, charge 1; SMILES [H+]
Reaction SMILES (left to right): [H][C@]1(C(=O)[O-])[NH2+]/C(=C2/CC(=O)C3=C2N/C(CC2=C(CC)C(C)=C(CC4NC(=O)C(C)=C4C=C)N2)=C\3C)[C@@H](CCC(=O)[O-])[C@@H]1C.O=O>>[H][C@]1(C(=O)[O-])N/C(=C2/C(=O)C(=O)C3=C2N/C(CC2=C(CC)C(C)=C(CC4NC(=O)C(C)=C4C=C)N2)=C\3C)[C@@H](CCC(=O)[O-])[C@@H]1C.[H]O[H].[H+]
Status: approved, chemically balanced.
Cross-references: MetaCyc RXN-12115; KEGG R09571

Enzymes curated in Swiss-Prot (1 proteins, 1 organisms):
- Lingulaulax polyedra (Dinoflagellate) (Lingulodinium polyedra): Dinoflagellate luciferase (O77206; experimental; PMID:7197271)

Literature: PMID:2745419, PMID:15665092, PMID:7197271, PMID:10812606, PMID:7918642, PMID:10812605
